Curated chemical-gene interactions, Comparative Toxicogenomics Database (part 2 of 5)
Organism: Rattus norvegicus

- [lead acetate results in increased abundance of the compound] which results in decreased expression of and results in decreased phosphorylation of GJA1 protein (PMID 36925031)
- [lead acetate results in increased abundance of the compound] which results in decreased expression of GJA1 mRNA (PMID 36925031)
- Nimodipine inhibits the reaction [[lead acetate results in increased abundance of the compound] which results in decreased expression of and results in decreased phosphorylation of GJA1 protein] (PMID 36925031)
- Ro 31-8220 promotes the reaction [[lead acetate results in increased abundance of the compound] which results in decreased expression of and results in decreased phosphorylation of GJA1 protein] (PMID 36925031)
- Tetradecanoylphorbol Acetate inhibits the reaction [[lead acetate results in increased abundance of the compound] which results in decreased expression of and results in decreased phosphorylation of GJA1 protein] (PMID 36925031)
- [the compound co-treated with Cadmium co-treated with Mercury co-treated with Arsenic] results in increased expression of GPT protein (PMID 37676925)
- [Selenium co-treated with Zinc] inhibits the reaction [[the compound co-treated with Cadmium co-treated with Mercury co-treated with Arsenic] results in increased expression of GPT protein] (PMID 37676925)
- Selenium inhibits the reaction [[the compound co-treated with Cadmium co-treated with Mercury co-treated with Arsenic] results in increased expression of GPT protein] (PMID 37676925)
- Zinc inhibits the reaction [[the compound co-treated with Cadmium co-treated with Mercury co-treated with Arsenic] results in increased expression of GPT protein] (PMID 37676925)
- Deferoxamine inhibits the reaction [[lead acetate results in increased abundance of the compound] which results in decreased expression of GPX4 mRNA] (PMID 39276841)
- Deferoxamine inhibits the reaction [[lead acetate results in increased abundance of the compound] which results in decreased expression of GPX4 protein] (PMID 39276841)
- ferrostatin-1 inhibits the reaction [[lead acetate results in increased abundance of the compound] which results in decreased expression of GPX4 mRNA] (PMID 39276841)
- ferrostatin-1 inhibits the reaction [[lead acetate results in increased abundance of the compound] which results in decreased expression of GPX4 protein] (PMID 39276841)
- [lead acetate results in increased abundance of the compound] which results in decreased expression of GPX4 mRNA (PMID 36642386, 39276841)
- [lead acetate results in increased abundance of the compound] which results in decreased expression of GPX4 protein (PMID 36642386, 39276841)
- [the compound co-treated with Tetrodotoxin] results in increased expression of [GRIA1 protein binds to GRIA2 protein] (PMID 29939358)
- asarone inhibits the reaction [[lead acetate results in increased abundance of the compound] which results in decreased expression of GRIN2B protein] (PMID 27936013)
- [lead acetate results in increased abundance of the compound] which results in decreased expression of GRIN2B protein (PMID 27936013)
- [Arsenic co-treated with Cadmium co-treated with the compound co-treated with Mercury co-treated with Chromium co-treated with Nickel co-treated with Manganese co-treated with Iron] results in decreased activity of GSR protein (PMID 17176674)
- Ascorbic Acid inhibits the reaction [[lead acetate results in increased abundance of the compound] which results in decreased activity of GSR protein] (PMID 32407874)
- [lead acetate results in increased abundance of the compound] which results in decreased activity of GSR protein (PMID 32407874)
- puerarin inhibits the reaction [the compound results in decreased activity of GSR protein] (PMID 22001170)
- Plant Extracts inhibits the reaction [the compound results in decreased expression of GSTA4 protein] (PMID 22129743)
- [lead acetate results in increased abundance of the compound] which results in increased expression of HAMP mRNA (PMID 39276841)
- [lead acetate results in increased abundance of the compound] which results in decreased expression of HAP1 mRNA (PMID 30742882)
- [lead acetate results in increased abundance of the compound] which results in decreased expression of HAP1 protein (PMID 30742882)
- REST protein affects the reaction [[lead acetate results in increased abundance of the compound] which results in decreased expression of HAP1 mRNA] (PMID 30742882)
- REST protein affects the reaction [[lead acetate results in increased abundance of the compound] which results in decreased expression of HAP1 protein] (PMID 30742882)
- [lead acetate results in increased abundance of the compound] which results in increased expression of HAVCR1 protein (PMID 34350654)
- [HDAC1 protein co-treated with HDAC2 protein] inhibits the reaction [the compound results in decreased expression of NOTCH2 protein] (PMID 29301062)
- the compound promotes the reaction [HDAC1 protein binds to HDAC2 protein] (PMID 29301062)
- [lead acetate results in increased abundance of the compound] which results in increased expression of and affects the localization of HDAC4 protein (PMID 33080273)
- [lead acetate results in increased abundance of the compound] which results in increased expression of HDAC4 mRNA (PMID 33080273)
- [lead acetate results in increased abundance of the compound] which results in increased expression of HDAC4 protein (PMID 33080273)
- PPP1R12A protein affects the reaction [[lead acetate results in increased abundance of the compound] which affects the localization of HDAC4 protein] (PMID 33080273)
- puerarin affects the reaction [the compound affects the expression of HMGCR] (PMID 22001170)
- 2-tert-butylhydroquinone promotes the reaction [[lead acetate results in increased abundance of the compound] which results in increased expression of HMOX1 protein] (PMID 30476502)
- Deferoxamine inhibits the reaction [[lead acetate results in increased abundance of the compound] which results in increased expression of HMOX1 mRNA] (PMID 39276841)
- Deferoxamine inhibits the reaction [[lead acetate results in increased abundance of the compound] which results in increased expression of HMOX1 protein] (PMID 39276841)
- ferrostatin-1 inhibits the reaction [[lead acetate results in increased abundance of the compound] which results in increased expression of HMOX1 mRNA] (PMID 39276841)
- ferrostatin-1 inhibits the reaction [[lead acetate results in increased abundance of the compound] which results in increased expression of HMOX1 protein] (PMID 39276841)
- Grape Seed Proanthocyanidins inhibits the reaction [the compound results in decreased expression of HMOX1 protein] (PMID 29630945)
- [lead acetate results in increased abundance of the compound] which results in increased expression of HMOX1 mRNA (PMID 30476502, 36642386, 39276841)
- [lead acetate results in increased abundance of the compound] which results in increased expression of HMOX1 protein (PMID 30476502, 39276841)
- NFE2L2 protein affects the reaction [[lead acetate results in increased abundance of the compound] which results in increased expression of HMOX1 protein] (PMID 30476502)
- [lead acetate results in increased abundance of the compound] which results in decreased expression of HOMER1 mRNA (PMID 30738087)
- [lead acetate results in increased abundance of the compound] which results in decreased expression of HOMER1 protein (PMID 30738087)
- the compound inhibits the reaction [HSPA5 protein binds to HRAS enhancer] (PMID 15111246)
- [lead acetate results in increased abundance of the compound] which results in increased expression of HSF1 mRNA (PMID 39276841)
- the compound results in increased expression of and results in decreased methylation of HSP90B1 mRNA (PMID 37269892)
- HSPA5 protein affects the reaction [the compound results in decreased expression of OCLN protein] (PMID 24431214)
- HSPA5 protein affects the reaction [the compound results in increased phosphorylation of SRC protein] (PMID 24431214)
- [lead acetate results in increased abundance of the compound] which results in decreased expression of HSPA5 mRNA (PMID 36642386)
- [lead acetate results in increased abundance of the compound] which results in increased expression of HSPA5 mRNA (PMID 39276841)
- the compound results in increased expression of and results in increased activity of HSPA5 protein (PMID 15111246)
- [lead acetate results in increased abundance of the compound] which results in increased expression of HSPB1 mRNA (PMID 39276841)
- [lead acetate results in increased abundance of the compound] which results in decreased expression of IGF1 mRNA (PMID 36652739)
- [lead acetate results in increased abundance of the compound] which results in decreased expression of IGF1 protein (PMID 36652739)
- [lead acetate results in increased abundance of the compound] which results in decreased expression of IGF1R mRNA (PMID 36652739)
- [lead acetate results in increased abundance of the compound] which results in decreased expression of IGF1R protein (PMID 36652739)
- [Arsenic co-treated with Cadmium co-treated with the compound] results in decreased expression of IHH protein (PMID 23604592)
- Dietary Fats promotes the reaction [the compound results in increased cleavage of IL18 protein] (PMID 37244597)
- [the compound co-treated with Dietary Fats] results in increased cleavage of IL18 protein (PMID 37244597)
- the compound promotes the reaction [Dietary Fats results in increased cleavage of IL18 protein] (PMID 37244597)
- the compound promotes the reaction [Palmitic Acid results in increased cleavage of IL18 protein] (PMID 37244597)
- the compound promotes the reaction [Palmitic Acid results in increased expression of IL18 protein] (PMID 37244597)
- Palmitic Acid promotes the reaction [the compound results in increased cleavage of IL18 protein] (PMID 37244597)
- SRT1720 inhibits the reaction [the compound promotes the reaction [Palmitic Acid results in increased expression of IL18 protein]] (PMID 37244597)
- SRT1720 inhibits the reaction [the compound results in increased expression of IL18 protein] (PMID 37244597)
- [the compound co-treated with Dietary Fats] results in increased cleavage of IL1B protein (PMID 37244597)
- [the compound co-treated with Dietary Fats] results in increased expression of IL1B mRNA (PMID 37244597)
- Plant Extracts inhibits the reaction [the compound results in increased expression of IL1B protein] (PMID 22129743)
- [Aluminum co-treated with the compound co-treated with Mercury co-treated with Manganese] results in increased expression of IL6 protein (PMID 37415728)
- [the compound co-treated with Cadmium co-treated with Mercury co-treated with Arsenic] results in increased expression of IL6 protein (PMID 37676925)
- [the compound co-treated with Dietary Fats] results in increased expression of IL6 mRNA (PMID 37244597)
- the compound promotes the reaction [Dietary Fats results in increased expression of IL6 mRNA] (PMID 37244597)
- [Selenium co-treated with Zinc] inhibits the reaction [[the compound co-treated with Cadmium co-treated with Mercury co-treated with Arsenic] results in increased expression of IL6 protein] (PMID 37676925)
- Selenium inhibits the reaction [[the compound co-treated with Cadmium co-treated with Mercury co-treated with Arsenic] results in increased expression of IL6 protein] (PMID 37676925)
- Zinc inhibits the reaction [[the compound co-treated with Cadmium co-treated with Mercury co-treated with Arsenic] results in increased expression of IL6 protein] (PMID 37676925)
- [Arsenic co-treated with the compound] results in increased secretion of INS1 protein (PMID 22354675)
- the compound results in decreased expression of and results in decreased methylation of ITGB5 mRNA (PMID 37269892)
- [lead acetate results in increased abundance of the compound] which results in increased expression of KEAP1 mRNA (PMID 39276841)
- [lead acetate results in increased abundance of the compound] which results in increased expression of LAMP2 mRNA (PMID 39276841)
- PRKCD protein promotes the reaction [the compound results in increased localization of LDLR protein] (PMID 20488202)
- puerarin affects the reaction [the compound affects the expression of LDLR] (PMID 22001170)
- rottlerin inhibits the reaction [PRKCD protein promotes the reaction [the compound results in increased localization of LDLR protein]] (PMID 20488202)
- Acetylcysteine inhibits the reaction [the compound results in increased expression of LRRK2 mRNA] (PMID 34816377)
- [lead acetate results in increased abundance of the compound] which results in increased expression of MAP1LC3B mRNA (PMID 36652739)
- [lead acetate results in increased abundance of the compound] which results in increased expression of MAP1LC3B protein (PMID 36652739)
- [lead acetate results in increased abundance of the compound] which results in increased lipidation of MAP1LC3B protein (PMID 36840722)
- [lead acetate results in increased abundance of the compound] which results in decreased expression of MAP3K5 mRNA (PMID 36642386)
- [lead acetate results in increased abundance of the compound] which results in increased expression of MAPK1 mRNA (PMID 39276841)
- [lead acetate results in increased abundance of the compound] which results in increased phosphorylation of MAPK1 protein (PMID 34350654, 35307918)
- [the compound co-treated with Lipopolysaccharides] results in increased phosphorylation of MAPK1 protein (PMID 16044092)
- the compound results in decreased phosphorylation of and results in decreased activity of MAPK1 protein (PMID 17298174)
- Plant Extracts inhibits the reaction [the compound results in decreased phosphorylation of MAPK1 protein] (PMID 22129743)
- [lead acetate results in increased abundance of the compound] which results in increased expression of MAPK3 mRNA (PMID 39276841)
- [lead acetate results in increased abundance of the compound] which results in increased phosphorylation of MAPK3 protein (PMID 34350654, 35307918)
- [the compound co-treated with Lipopolysaccharides] results in increased phosphorylation of MAPK3 protein (PMID 16044092)
- the compound results in decreased phosphorylation of and results in decreased activity of MAPK3 protein (PMID 17298174)
- Plant Extracts inhibits the reaction [the compound results in decreased phosphorylation of MAPK3 protein] (PMID 22129743)
- [lead acetate results in increased abundance of the compound] which results in decreased expression of MAPK7 protein (PMID 39947421)
- [lead acetate results in increased abundance of the compound] which results in increased phosphorylation of MAPK8 protein (PMID 35307918)
- MIR203 mRNA affects the reaction [the compound results in decreased expression of MARVELD2 protein] (PMID 25975750)
- [Hydrogen Peroxide co-treated with Copper Sulfate co-treated with the compound] results in increased degradation of MBP protein (PMID 35429622)
- [lead acetate results in increased abundance of the compound] which results in decreased phosphorylation of MEF2C protein (PMID 39947421)
- [lead acetate results in increased abundance of the compound] which results in increased expression of MIR106B mRNA (PMID 32344020)
- MIR106B mRNA affects the reaction [[lead acetate results in increased abundance of the compound] which results in decreased expression of XIAP protein] (PMID 32344020)
- [lead acetate results in increased abundance of the compound] which results in increased expression of MIR34B mRNA (PMID 35367965)
- [[lead acetate results in increased abundance of the compound] which results in increased expression of MIR34B mRNA] which results in decreased expression of VAMP2 protein (PMID 35367965)
- [lead acetate results in increased abundance of the compound] which results in decreased expression of MKI67 protein (PMID 33978298)
- Resveratrol inhibits the reaction [[lead acetate results in increased abundance of the compound] which results in decreased expression of MKI67 protein] (PMID 33978298)
- Doxycycline inhibits the reaction [the compound results in increased expression of and results in increased activity of MMP2 protein] (PMID 18836702)
- the compound results in increased expression of and results in increased activity of MMP2 protein (PMID 18836702)
- [lead acetate results in increased abundance of the compound] which results in decreased expression of MTOR mRNA (PMID 36652739)
- [lead acetate results in increased abundance of the compound] which results in decreased expression of MTOR protein (PMID 36652739)
- Deferoxamine inhibits the reaction [[lead acetate results in increased abundance of the compound] which results in increased expression of NCOA4 mRNA] (PMID 39276841)
- Deferoxamine inhibits the reaction [[lead acetate results in increased abundance of the compound] which results in increased expression of NCOA4 protein] (PMID 39276841)
- ferrostatin-1 inhibits the reaction [[lead acetate results in increased abundance of the compound] which results in increased expression of NCOA4 mRNA] (PMID 39276841)
- ferrostatin-1 inhibits the reaction [[lead acetate results in increased abundance of the compound] which results in increased expression of NCOA4 protein] (PMID 39276841)
- [lead acetate results in increased abundance of the compound] which results in increased expression of NCOA4 mRNA (PMID 39276841)
- [lead acetate results in increased abundance of the compound] which results in increased expression of NCOA4 protein (PMID 39276841)
- 2-tert-butylhydroquinone promotes the reaction [[lead acetate results in increased abundance of the compound] which results in increased expression of NFE2L2 protein] (PMID 30476502)
- [Aluminum co-treated with the compound co-treated with Mercury co-treated with Manganese co-treated with Selenium] results in decreased expression of NFE2L2 protein (PMID 37415728)
- [Aluminum co-treated with the compound co-treated with Mercury co-treated with Manganese co-treated with Zinc] results in decreased expression of NFE2L2 protein (PMID 37415728)
- [Aluminum co-treated with the compound co-treated with Mercury co-treated with Manganese] results in decreased expression of NFE2L2 protein (PMID 37415728)
- Deferoxamine inhibits the reaction [[lead acetate results in increased abundance of the compound] which results in increased expression of NFE2L2 mRNA] (PMID 39276841)
- Deferoxamine inhibits the reaction [[lead acetate results in increased abundance of the compound] which results in increased expression of NFE2L2 protein] (PMID 39276841)
- ferrostatin-1 inhibits the reaction [[lead acetate results in increased abundance of the compound] which results in increased expression of NFE2L2 protein] (PMID 39276841)
- ferrostatin-1 promotes the reaction [[lead acetate results in increased abundance of the compound] which results in increased expression of NFE2L2 mRNA] (PMID 39276841)
- Grape Seed Proanthocyanidins inhibits the reaction [the compound results in decreased expression of NFE2L2 protein] (PMID 29630945)
- [lead acetate results in increased abundance of the compound] which results in increased expression of NFE2L2 mRNA (PMID 39276841)
- [lead acetate results in increased abundance of the compound] which results in increased expression of NFE2L2 protein (PMID 30476502, 39276841)
- NFE2L2 protein affects the reaction [Grape Seed Proanthocyanidins inhibits the reaction [the compound results in decreased expression of SQSTM1 protein]] (PMID 29630945)
- NFE2L2 protein affects the reaction [[lead acetate results in increased abundance of the compound] which results in increased expression of NQO1 protein] (PMID 30476502)
- NFE2L2 protein results in decreased susceptibility to [lead acetate results in increased abundance of the compound] (PMID 30476502)
- [Aluminum co-treated with the compound co-treated with Mercury co-treated with Manganese co-treated with Zinc] results in decreased expression of NFKB1 protein (PMID 37415728)
- [Aluminum co-treated with the compound co-treated with Mercury co-treated with Manganese] results in decreased expression of NFKB1 protein (PMID 37415728)
- the compound affects the phosphorylation of and affects the expression of NFKBIA protein (PMID 25193092)
- [lead acetate results in increased abundance of the compound] which results in increased expression of NGB mRNA (PMID 36642386)
- the compound results in decreased expression of [NTRK2 protein binds to NGFR protein] (PMID 22345308)
- [lead acetate results in increased abundance of the compound] which results in decreased expression of NLGN1 mRNA (PMID 29476096)
- [lead acetate results in increased abundance of the compound] which results in decreased expression of NLGN1 protein (PMID 29476096)
- [the compound co-treated with Dietary Fats] results in increased expression of NLRP3 protein (PMID 37244597)
- the compound promotes the reaction [Palmitic Acid results in increased expression of NLRP3 protein] (PMID 37244597)
- Palmitic Acid promotes the reaction [the compound results in increased expression of NLRP3 protein] (PMID 37244597)
- SRT1720 inhibits the reaction [the compound promotes the reaction [Palmitic Acid results in increased expression of NLRP3 protein]] (PMID 37244597)
- SRT1720 inhibits the reaction [the compound results in increased expression of NLRP3 protein] (PMID 37244597)
- SRT1720 inhibits the reaction [Palmitic Acid promotes the reaction [the compound results in increased expression of NLRP3 protein]] (PMID 37244597)
- [lead acetate results in increased abundance of the compound] which results in increased expression of NOS2 mRNA (PMID 35307918)
- Vitamin E inhibits the reaction [the compound results in increased expression of NOS2 protein] (PMID 10523326)
- Vitamin E inhibits the reaction [the compound results in increased expression of NOS3 protein] (PMID 10523326)
- trichostatin A inhibits the reaction [the compound results in decreased expression of NOTCH2 mRNA] (PMID 29301062)
- Celecoxib inhibits the reaction [the compound results in increased expression of NOX1 mRNA] (PMID 25596430)
- [lead acetate results in increased abundance of the compound] which results in increased expression of NOX1 mRNA (PMID 39276841)
- rofecoxib inhibits the reaction [the compound results in increased expression of NOX1 mRNA] (PMID 25596430)
- SB 203580 inhibits the reaction [the compound results in increased expression of NOX1 mRNA] (PMID 25596430)
- SB 203580 inhibits the reaction [the compound results in increased expression of NOX4 mRNA] (PMID 25596430)
- U 0126 inhibits the reaction [the compound results in increased expression of NOX4 mRNA] (PMID 25596430)
- 2-tert-butylhydroquinone promotes the reaction [[lead acetate results in increased abundance of the compound] which results in increased expression of NQO1 protein] (PMID 30476502)
- Grape Seed Proanthocyanidins inhibits the reaction [the compound results in decreased expression of NQO1 protein] (PMID 29630945)
- [lead acetate results in increased abundance of the compound] which results in increased expression of NQO1 mRNA (PMID 30476502, 39276841)
- [lead acetate results in increased abundance of the compound] which results in increased expression of NQO1 protein (PMID 30476502)
- the compound inhibits the reaction [Corticosterone binds to NR3C1 protein] (PMID 16049266)
- [lead acetate results in increased abundance of the compound] which results in decreased expression of NR4A1 protein (PMID 39947421)
- the compound results in decreased phosphorylation of and results in decreased expression of NTRK2 protein (PMID 22345308)
- Dasatinib inhibits the reaction [the compound results in decreased expression of OCLN protein] (PMID 24431214)
- Iron inhibits the reaction [the compound results in decreased expression of OCLN mRNA] (PMID 17234227)
- Iron inhibits the reaction [the compound results in decreased expression of OCLN protein] (PMID 17234227)
- [malaoxon co-treated with the compound] results in decreased expression of OCLN protein (PMID 20970449)
- [Malathion co-treated with the compound] results in decreased expression of OCLN protein (PMID 20970449)
- [lead acetate results in increased abundance of the compound] promotes the reaction [Enkephalin, Ala(2)-MePhe(4)-Gly(5)- binds to OPRM1 protein] (PMID 33248188)
- [lead acetate results in increased abundance of the compound] which results in increased expression of PCBP2 mRNA (PMID 39276841)
- the compound results in decreased expression of and results in decreased phosphorylation of and results in decreased activity of PDGFRA protein (PMID 17298174)
- [lead acetate results in increased abundance of the compound] which results in decreased expression of PIK3CG mRNA (PMID 36652739)
- [lead acetate results in increased abundance of the compound] which results in decreased expression of PIK3CG protein (PMID 36652739)
- Acetylcysteine inhibits the reaction [the compound results in increased expression of PINK1 mRNA] (PMID 34816377)
- [Hydrogen Peroxide co-treated with Copper Sulfate co-treated with the compound] results in increased degradation of PLP1 protein (PMID 35429622)
- [lead acetate results in increased abundance of the compound] which results in increased expression of POR mRNA (PMID 39276841)
- [lead acetate results in increased abundance of the compound] which results in increased expression of PPP1R12A mRNA (PMID 33080273)
- [lead acetate results in increased abundance of the compound] which results in increased expression of PPP2CA mRNA (PMID 33080273)
- [lead acetate results in increased abundance of the compound] which results in decreased expression of PRKAA2 mRNA (PMID 39276841)
- [lead acetate results in increased abundance of the compound] which results in decreased expression of and results in decreased phosphorylation of PRKCA protein (PMID 36925031)
- [lead acetate results in increased abundance of the compound] which results in decreased expression of PRKCA mRNA (PMID 36925031)
- the compound results in increased activity of and affects the localization of PRKCA protein (PMID 19133285)
- Nimodipine inhibits the reaction [[lead acetate results in increased abundance of the compound] which results in decreased expression of and results in decreased phosphorylation of PRKCA protein] (PMID 36925031)
- Ro 31-8220 promotes the reaction [[lead acetate results in increased abundance of the compound] which results in decreased expression of and results in decreased phosphorylation of PRKCA protein] (PMID 36925031)
- Tetradecanoylphorbol Acetate inhibits the reaction [[lead acetate results in increased abundance of the compound] which results in decreased expression of and results in decreased phosphorylation of PRKCA protein] (PMID 36925031)
- Acetylcysteine inhibits the reaction [the compound results in increased expression of PRKN mRNA] (PMID 34816377)
- SB 203580 inhibits the reaction [the compound results in increased expression of PTGS2 mRNA] (PMID 25596430)
- tempol inhibits the reaction [the compound results in increased expression of PTGS2 mRNA] (PMID 25596430)
- U 0126 inhibits the reaction [the compound results in increased expression of PTGS2 mRNA] (PMID 25596430)
- [Arsenic co-treated with Cadmium co-treated with the compound] results in decreased expression of PTHLH protein (PMID 23604592)
- Ascorbic Acid inhibits the reaction [[lead acetate results in increased abundance of the compound] which results in decreased expression of PVALB protein] (PMID 31708536)
- [lead acetate results in increased abundance of the compound] which results in decreased expression of PVALB protein (PMID 31708536)
- 2-(4-morpholinyl)-8-phenyl-4H-1-benzopyran-4-one inhibits the reaction [[lead acetate results in increased abundance of the compound] which results in increased phosphorylation of RB1 protein] (PMID 18353414)

Compound: Lead (MeSH D007854)
